Automatic matches of the figure's words to Homo sapiens gene names (unchecked): CLU, AKR1C4, C2, CNTNAP1, SCN8A, KCNA2, KCNA1

Caption: Graphic illustration of the principal organization of the human inner hair cell receptor-neural junction. A basal lamina margins the neural pathway that coalesces with the organ of Corti. Action potentials are believed to be generated in the sub-receptor zone beneath the habenular canal. In rodents Nav1.6 is localized in a hemi-node consistent with the location of spike generation (Hossain et al., ). There are also low- and high-voltage activated potassium channels essential for adaptation and regulation of AP activity (Smith et al., ; Kim and Rutherford, ).
Paper: Spike Generators and Cell Signaling in the Human Auditory Nerve: An Ultrastructural, Super-Resolution, and Gene Hybridization Study. Wei Liu, et al. Front Cell Neurosci. 2021;15:642211. PMC8008129, F13
Pathway figure: Graphic illustration of the principal organization of the human inner hair cell receptor-neural junction
